MNXR192836: reaction in the MetaNetX namespace

Reaction: (6E)-9-hydroxynerolidol (MNXM1132170) + an oxidized flavin (MNXM729100) + H2O (WATER) = a reduced flavin (MNXM728238) + O2 (MNXM735438) + (6E)-nerolidol (MNXM746378)
Not balanced or not checked.
Compounds:
- (6E)-9-hydroxynerolidol (MNXM1132170; metacycM:CPD-22687), C15H26O2, charge 0, SMILES C=CC(C)(O)CC/C=C(\C)CC(O)C=C(C)C
- an oxidized flavin (MNXM729100; chebi:60531), C12H8N4O2*, charge -1, SMILES [*]N1C2=CC(C)=C(C)C=C2N=C2C(=O)[N-]C(=O)N=C21
- H2O (WATER; mnx:WATER), H2O, charge 0, SMILES [H]O[H]
- a reduced flavin (MNXM728238; chebi:62787), C12H11N4O2*, charge 0, SMILES [*]N1C2=CC(C)=C(C)C=C2NC2=C1NC(=O)NC2=O
- O2 (MNXM735438; chebi:15379), O2, charge 0, SMILES O=O
- (6E)-nerolidol (MNXM746378; chebi:141283), C15H26O, charge 0, SMILES C=CC(C)(O)CC/C=C(\C)CCC=C(C)C
EC numbers: 1.14.14

The same reaction in each source database:
- MetaCyc RXN-21054: (6E)-nerolidol + dioxygen + a reduced [NADPH-hemoprotein reductase] => (6E)-9-hydroxynerolidol + H2O + an oxidized [NADPH-hemoprotein reductase]
